Organism: Gluconobacter oxydans (strain 621H) (Gluconobacter suboxydans)

Member: Coenzyme PQQ synthesis protein A, gene pqqA (GOX0987), UniProt Q9L3B4
  Function: Required for coenzyme pyrroloquinoline quinone (PQQ) biosynthesis. PQQ is probably formed by cross-linking a specific glutamate to a specific tyrosine residue and excising these residues from the peptide (By similarity).
Member: Coenzyme PQQ synthesis protein B, gene pqqB (GOX0986), UniProt Q9L3B3
  Function: May be involved in the transport of PQQ or its precursor to the periplasm.
  Evidence for the pathway: by sequence model
Member: Pyrroloquinoline-quinone synthase, gene pqqC (GOX0985), UniProt Q9L3B2, EC 1.3.3.11
  6-(2-amino-2-carboxyethyl)-7,8-dioxo-1,2,3,4,7,8-hexahydroquinoline-2,4-dicarboxylate + 3 O2 = pyrroloquinoline quinone + 2 H2O2 + 2 H2O + H(+) [RHEA:10692]
  Evidence for the pathway: by sequence model
Member: PqqA binding protein, gene pqqD (GOX0984), UniProt Q9L3B1
  Function: Functions as a PqqA binding protein and presents PqqA to PqqE, in the pyrroloquinoline quinone (PQQ) biosynthetic pathway.
Member: PqqA peptide cyclase, gene pqqE (GOX0983), UniProt Q9L3B0, EC 1.21.98.4
  [PQQ precursor protein] + S-adenosyl-L-methionine = E-Y cross-linked-[PQQ precursor protein] + 5'-deoxyadenosine + L-methionine + H(+) [RHEA:56836]
  Cofactors: [4Fe-4S] cluster
  Evidence for the pathway: by sequence model

Pathway: pyrroloquinoline quinone biosynthesis (cofactor biosynthesis) in Gluconobacter oxydans (strain 621H) (Gluconobacter suboxydans).
